Protein: FCGR2B (Fc gamma receptor IIb)
Species: Homo sapiens
Database: PhosphoSitePlus regulatory sites
Protein type: Cell surface; Membrane protein, integral; Oncoprotein
UniProt: P31994

Modified sites with a known effect (2):
- Y273 phosphorylation: GAENTITySLLMHPD | function: molecular association, regulation | protein binding: SHP-2 (induced) | PMID 27834631
- Y292 phosphorylation: GAENTITySLLMHPD | function: molecular association, regulation | protein binding: SHP-2 (induced) | PMID 10704309
